Pathway figure: How integrin-linked kinase (ILK) and glycogen synthase kinase-3B (GSK-3B) might be involved in the acute radiation response with regard to cell survival, cell cycle progression and initiation of G2 phase arrest
Paper: Cell adhesion to the extracellular matrix protein fibronectin modulates radiation-dependent G2 phase arrest involving integrin-linked kinase (ILK) and glycogen synthase kinase-3β (GSK-3β) in vitro. N Cordes, et al. Br J Cancer. 2003 May 6;88(9):1470-1479. PMC2741045, F8

Caption: Schematic diagram of how integrin-linked kinase (ILK) and glycogen synthase kinase-3β (GSK-3β) might be involved in the acute radiation response with regard to cell survival, cell cycle progression and initiation of G2 phase arrest. Binding of cells to extracellular matrix (ECM) components via β1-integrins stimulates ILK and downstream targets protein kinase Bα/Akt (PKBα/Akt) (phosphorylation at amino-acid residues Ser473 and Thr308) and GSK-3β (phosphorylation at amino-acid residue Ser9). These events suppress apoptosis and promote survival by inhibiting Bad and caspase-9 and cell cycle transition by blocking proteolysis of cyclin D1. Facilitating growth factor binding to growth factor receptors (GFR) activates similar pathways downstream of the central regulator phosphatidylinositol-3 kinase (PI3-K). In bold letters, arrows and circles, we suggest and thereby support the hypothesis of direct ILK phosphorylation of GSK-3β when PI3-K is inhibited and cells are attached to ECM. Irradiation (IR) is able to activate this pathway, which then does not stimulate proliferation but rather blocks cells in the G2 phase possibly allowing damage repair.
